# NifA regulon

Organism: Rhodobacter sphaeroides 2.4.1
Source: RegPrecise 3
Regulator type: Transcription factor
Regulation mode: activator
Size: 26 genes in 7 operons
Method: comparative genomics reconstruction; positions are relative to the first gene's start codon

Regulated operons:
- rnfA-rnfB-rnfC-rnfD-rnfG-rnfE-rnfH. Sites: GGGCGGAACCCCGACA at -237 (score 4.4); TGTCGGGAACGCGACA at -217 (score 5.3); TGACAGATGTGCGACA at -70 (score 4). Genes: rnfA (RSP_3192): Electron transport complex protein RnfA; rnfB (RSP_3193): Electron transport complex protein RnfB; rnfC (RSP_3194): Electron transport complex protein RnfC; rnfD (RSP_3195): Electron transport complex protein RnfD; rnfG (RSP_3196): Electron transport complex protein RnfG; rnfE (RSP_3197): Electron transport complex protein RnfE; rnfH (RSP_3198): Electron transport complex protein RnfH.
- modD. Sites: GGTCGCAAGTCCGACA at -227 (score 5); GGTCGGGATTGCGACG at -206 (score 4.7). Genes: modD (RSP_2501): Molybdenum transport system protein ModD.
- RSP_2791-RSP_2790. Site: TGCGGCATGCGCCACA at -343 (score 4). Genes: RSP_2791: Predicted GTP cyclohydrolase I; RSP_2790: Hypothetical protein.
- iscN-nifU-nifS-nifV-nifW-rpoN. Sites: TGTCGCGAACCCGTCA at -145 (score 4.8); TGTCGGATTCCCTCCG at -128 (score 3.7). Genes: iscN (RSP_0532): Fe-S cofactor nitrogenase synthesis protein IscN; nifU (RSP_0531): Iron-sulfur cluster assembly scaffold protein NifU; nifS (RSP_0530): Cysteine desulfurase (EC 2.8.1.7), NifS subfamily; nifV (RSP_0529): Homocitrate synthase (EC 2.3.3.14); nifW (RSP_0528): Nitrogenase stabilizing/protective protein NifW; rpoN (RSP_0527): RNA polymerase sigma-54 factor RpoN.
- nifE-nifN-nifX-PF03270-fdxB-nifQ. Site: TGTCGCAGATGCGACA at -142 (score 5.2). Genes: nifE (RSP_0538): Nitrogenase FeMo-cofactor scaffold and assembly protein NifE; nifN (RSP_0537): Nitrogenase FeMo-cofactor scaffold and assembly protein NifN; nifX (RSP_0536): Nitrogenase FeMo-cofactor carrier protein NifX; PF03270 (RSP_0535): Conserved hypothetical protein, probably related to nitrogen fixation protein; fdxB (RSP_0534): Nitrogenase specific ferredoxin III protein FdxB; nifQ (RSP_0533): Nitrogenase FeMo-cofactor synthesis molybdenum delivery protein NifQ.
- nifH-nifD-nifK. Site: TGTCGGTTTTCGCACA at -178 (score 4.3). Genes: nifH (RSP_0541): Nitrogenase (molybdenum-iron) reductase and maturation protein NifH; nifD (RSP_0540): Nitrogenase (molybdenum-iron) alpha chain (EC 1.18.6.1); nifK (RSP_0539): Nitrogenase (molybdenum-iron) beta chain (EC 1.18.6.1).
- nifB. Sites: TGTCGCATTTGCGACC at -122 (score 5.2); TCTCCGAAATCCGACA at -38 (score 4.6). Genes: nifB (RSP_0546): Nitrogenase FeMo-cofactor synthesis FeS core scaffold and assembly protein NifB.

Biological process: Nitrogen fixation
Regulator family: Fis
Regulator locus tag: RSP_0547
Regulog: NifA - Rhodobacterales
